Thermodynamics of the reactions of phosphoglycerate dehydrogenase (EC 1.1.1.95), NIST TECRDB

3-phospho-D-glycerate(aq) + NAD(aq) = 3-phosphohydroxypyruvate(aq) + NADH(aq)
  Walsh D.A.; Sallach H.J.; Biochemistry; 4 1076 (1965). Method: spectrophotometry. Buffer: Tris (0.25 mol dm-3) + HCl.
  - K' 0.0001, T 298.15 K, pH 8, rating C
3-phospho-D-glycerate(aq) + NAD(aq) = 3-phosphohydroxypyruvate(aq) + NADH(aq)
  Sugimoto E.; Pizer L.I.; J. Biol. Chem.; 243 2081 (1968). Method: spectrophotometry and fluorimetry. Buffer: phosphate (0.020 mol dm-3) or Tris (0.020 mol dm-3).
  - K' 0.0019, T 298.15 K, pH 7.5, rating B
  - K' 0.0022, T 310.15 K, pH 7.5, rating B
3-phospho-D-glycerate(aq) + NAD(aq) = 3-phosphohydroxypyruvate(aq) + NADH(aq)
  Merrill D.K.; McAlexander J.C.; Guynn R.W.; Arch. Biochem. Biophys.; 212 717 (1981). Method: enzymatic assay and spectrophotometry.
  - K' 1.53E-06, T 311.15 K, pH 6.76, I 0.25 M, rating A
  - K' 1.64E-06, T 311.15 K, pH 6.77, I 0.25 M, rating A
  - K' 3.1E-06, T 311.15 K, pH 7.02, I 0.25 M, rating A
  - K' 1.28E-05, T 311.15 K, pH 7.34, I 0.25 M, rating A
  - K' 1.09E-05, T 311.15 K, pH 7.56, I 0.25 M, rating A
  - K' 1.46E-05, T 311.15 K, pH 7.64, I 0.25 M, rating A
  - K' 2.86E-05, T 311.15 K, pH 7.92, I 0.25 M, rating A
  - K' 3.28E-05, T 311.15 K, pH 8.1, I 0.25 M, rating A
  - K' 3.77E-06, T 311.15 K, pH 7, I 0.75 M, rating A
  - K' 2.45E-06, T 298.15 K, pH 7.32, I 0.25 M, rating A
  - K' 2.28E-06, T 298.15 K, pH 7.3, I 0.25 M, rating A
  - K' 2.61E-06, T 311.15 K, pH 7.12, pMg 1.7, I 0.25 M, rating A
  - K' 3.14E-06, T 311.15 K, pH 7, I 0.25 M, rating A
  - K' 2.83E-06, T 311.15 K, pH 7.12, pMg 2.3, I 0.25 M, rating A
  - K' 1.23E-05, T 311.15 K, pH 7.54, I 0.25 M, rating A
  - K' 3.14E-06, T 311.15 K, pH 7.03, I 0.25 M, rating A
  - K' 1.12E-05, T 311.15 K, pH 7.53, I 0.25 M, rating A
  - K' 2.57E-06, T 311.15 K, pH 7, I 0.15 M, rating A